Metabolic profiles of regulatory T cells and their adaptations to the tumor microenvironment: implications for antitumor immunity
Metabolic profiles of regulatory T cells and their adaptations to the tumor microenvironment: implications for antitumor immunity. Yuheng Yan, et al. J Hematol Oncol. 2022;15:104. PMC9364625, F4

Tregs exhibit decreased glycolysis but increased FAO and OXPHOS in functional status. 1 The PI3K-Akt-mTOR-HIF-1α pathway negatively influences Treg function by promoting glycolysis at the cost of decreased OXPHOS and FAO, and this axis is inhibited by CTLA-4- and PD-1-stimulated Foxp3 expression. PTEN and AMPK are the upstream inhibitors of PI3K and mTORC1, respectively, promoting Treg functional stability. HIF-2α relieves the suppression of HIF-1α on Treg function. 2 Tregs show high mitochondrial mass and excessive ROS production, which promotes Foxp3 expression by activating the binding of NFAT on the CNS2 enhancer of Foxp3. Additionally, Tfam and the mitochondrial respiratory chain are essential for the maintenance of Treg suppressive capacity. 3 The increased FAO is stimulated by the high expression of AMPK. FAS, especially the mevalonate pathway, which is activated by raptor/mTORC1 signaling and LKB1, influences Treg function. 4 Amino acids, especially arginine and leucine, drive effector Treg function. Synthesized by the enzyme Gclc in the presence of glutamine, glycine, and cysteine, GSH enhances Foxp3 expression and stimulates Treg suppressive capacity by suppressing serine. PTEN phosphatase and tensin homolog, ROS reactive oxygen species, NFAT nuclear factor of activated T cells, CNS2 conserved noncoding sequences 2, Tfam transcription factor A, FAS fatty acid synthesis, Gclc glutamate cysteine ligase, GSH glutathione

Text mining of the figure suggests these Homo sapiens genes: PTEN, FOXP3, TFAM
